Reaction: alpha-D-Glucose 1-phosphate + dTTP <-> Diphosphate + dTDP-D-glucose (SABIO-RK)

Aneurinibacillus thermoaerophilus: glucose-1-phosphate thymidylyltransferase (EC 2.7.7.24), rmlA (Q9AGY4). Source: Homologs of the Rml enzymes from Salmonella enterica are responsible for dTDP-beta-L-rhamnose biosynthesis in the gram-positive thermophile Aneurinibacillus thermoaerophilus DSM 10155 (PMID 12147463).
  dTTP + alpha-D-Glucose 1-phosphate => Diphosphate + dTDP-D-glucose; cofactor Mg2+; rate law Michaelis-Menten; recombinant; pH 8, 25 °C; concentration(dTTP) 3.6e-05 to 0.00055 M, concentration(alpha-D-Glucose 1-phosphate) 0.00036 M, kcat 8.9 ± 0.24 s^-1, Km(dTTP) 3.1e-05 ± 4e-06 M, concentration(Mg2+) 0.01 M
  dTTP + alpha-D-Glucose 1-phosphate => Diphosphate + dTDP-D-glucose; cofactor Mg2+; rate law Michaelis-Menten; recombinant; pH 8, 25 °C; Km(alpha-D-Glucose 1-phosphate) 0.0002 ± 3.6e-05 M, kcat 13 ± 1.1 s^-1, concentration(alpha-D-Glucose 1-phosphate) 1.8e-05 to 0.00036 M, concentration(dTTP) 0.00055 M, concentration(Mg2+) 0.01 M
  Diphosphate + dTDP-D-glucose => dTTP + alpha-D-Glucose 1-phosphate; cofactor Mg2+; rate law Michaelis-Menten; recombinant; pH 8, 25 °C; Km(dTDP-D-glucose) 0.00013 ± 3.6e-05 M, concentration(dTDP-D-glucose) 9.1e-06 to 0.00018 M, kcat 15 ± 2 s^-1, concentration(Diphosphate) 0.0005 M
  dTDP-D-glucose + Diphosphate => alpha-D-Glucose 1-phosphate + dTTP; cofactor Mg2+; rate law Michaelis-Menten; recombinant; pH 8, 25 °C; concentration(Mg2+) 0.01 M, concentration(dTDP-D-glucose) 0.0001 M, Km(Diphosphate) 5.5e-05 ± 8.2e-06 M, kcat 10 ± 0.32 s^-1, concentration(Diphosphate) 4.5e-05 to 0.00091 M
Salmonella typhimurium: glucose-1-phosphate thymidylyltransferase (EC 2.7.7.24), rmlA (P26393). Source: Purification, characterization and HPLC assay of Salmonella glucose-1-phosphate thymidylyl-transferase from the cloned rfbA gene (PMID 8382158).
  Diphosphate + dTDP-D-glucose => alpha-D-Glucose 1-phosphate + dTTP; rate law Ping Pong; pH 8, 37 °C; Km(Diphosphate) 0.00015 M, Km(dTDP-D-glucose) 8.3e-05 M, Vmax 0.005483 mol s^-1 g^-1
  dTTP + alpha-D-Glucose 1-phosphate => Diphosphate + dTDP-D-glucose; rate law Ping Pong; pH 8, 37 °C; Vmax 0.0009117 mol s^-1 g^-1, Km(alpha-D-Glucose 1-phosphate) 0.00011 M, Km(dTTP) 2e-05 M, concentration(alpha-D-Glucose 1-phosphate) 0.024 M, concentration(dTTP) 0.006 M